SNORA49 (Homo sapiens): relations recorded in Comparative Toxicogenomics Database

SNORA49 is affected by atenolol [PMID 19915711]; cisplatin [PMID 27392435]; doxorubicin [PMID 29803840]; sodium arsenite [PMID 34032870]; valproic acid [PMID 29154799].